A mathematical model

Compartments: compartment (size 1) NCIT:C94498

Species
- T_Tumour_Cells: initial 1e+07; NCIT:C12922
- N_Natural_Killer_Cells: initial 2.5e+08; CL:0000623
- L_CD8_T_Cells: initial 526800; NCIT:C12542
- C_Lymphocytes: initial 2.25e+09; CL:0000542
- M_Chemotherapy_Drug: initial 0; CHEBI:28748
- I_IL-2: symbol I_IL_2; initial 1073; UniProt Q0GK43

Reactions
1. Logistic_Tumour_Growth: (nothing) => T_Tumour_Cells
   rate = compartment * Function_for_Logistic_Tumour_Growth(a, T_Tumour_Cells, b)
   NCIT:C18081
2. NK-Induced_Tumour_Death: T_Tumour_Cells => (nothing)
   modifier: N_Natural_Killer_Cells (raises the rate)
   rate = compartment * Function_for_NK_Induced_Tumour_Death(c, N_Natural_Killer_Cells, T_Tumour_Cells)
   GO:0042267
3. CD8_T_Cell-Induced_Tumour_Death: T_Tumour_Cells => (nothing)
   rate = compartment * D * T_Tumour_Cells
   GO:0008219
4. Chemotherapy-Induced_Tumour_Death: T_Tumour_Cells => (nothing)
   modifier: M_Chemotherapy_Drug
   rate = compartment * Function_for_Chemotherapy_Induced_Tumour_Death(K_T, delta_T, M_Chemotherapy_Drug, T_Tumour_Cells)
   GO:0008219
5. NK_Death_Tumour_Killing: N_Natural_Killer_Cells => (nothing)
   modifier: T_Tumour_Cells (raises the rate)
   rate = compartment * Function_for_NK_Death_Tumour_Killing(p, N_Natural_Killer_Cells, T_Tumour_Cells)
   GO:0008219
6. NK_Stimulation_IL-2: (nothing) => N_Natural_Killer_Cells
   modifier: I_IL-2 (raises the rate)
   rate = compartment * Function_for_NK_Stimulation_IL_2(p_N, N_Natural_Killer_Cells, I_IL_2, g_N)
   GO:0032819
7. NK_Death_Medicine: N_Natural_Killer_Cells => (nothing)
   modifier: M_Chemotherapy_Drug
   rate = compartment * Function_for_NK_Death_Medicine(M_Chemotherapy_Drug, K_N, delta_N, N_Natural_Killer_Cells)
   GO:0008219
8. CD8_T_Cell_Turnover: L_CD8_T_Cells => (nothing)
   modifier: I_IL-2 (lowers the rate)
   rate = compartment * Function_for_CD8_T_Cell_Turnover(phi, m, L_CD8_T_Cells, I_IL_2)
   GO:0042098
9. CD8_T_Cell_Death_Tumour_Killing: L_CD8_T_Cells => (nothing)
   modifier: T_Tumour_Cells (raises the rate)
   rate = compartment * Function_for_CD8_T_Cell_Death_Tumour_Killing(q, L_CD8_T_Cells, T_Tumour_Cells)
   GO:0008219
10. CD8_T_Cell_Stimulation_NK: (nothing) => L_CD8_T_Cells
   modifiers: N_Natural_Killer_Cells (raises the rate), T_Tumour_Cells (raises the rate)
   rate = compartment * Function_for_CD8_T_Cell_Stimulation_NK(r_1, N_Natural_Killer_Cells, T_Tumour_Cells)
   GO:0031294
11. CD8_T_Cell_Activation: (nothing) => L_CD8_T_Cells
   modifiers: C_Lymphocytes (raises the rate), T_Tumour_Cells (raises the rate)
   rate = compartment * Function_for_CD8_T_Cell_Stimulation_NK(r_2, C_Lymphocytes, T_Tumour_Cells)
   GO:0036037
12. CD8_Breakdown_Stimulation_IL-2: L_CD8_T_Cells => (nothing)
   modifiers: C_Lymphocytes (raises the rate), I_IL-2 (raises the rate)
   rate = compartment * Function_for_CD8_Breakdown_Stimulation_IL_2(u, L_CD8_T_Cells, C_Lymphocytes, I_IL_2, kappa)
   GO:0008219
13. CD8_T_Cell_Stimulation_Tumour_Debris: (nothing) => L_CD8_T_Cells
   modifier: T_Tumour_Cells (raises the rate)
   rate = compartment * Function_for_CD8_T_Cell_Stimulation_Tumour_Debris(j, T_Tumour_Cells, L_CD8_T_Cells, k)
   GO:0043378
14. CD8_T_Cell_Death_Medicine: L_CD8_T_Cells => (nothing)
   modifier: M_Chemotherapy_Drug
   rate = compartment * Function_for_CD8_T_Cell_Death_Medicine(K_L, delta_L, M_Chemotherapy_Drug, L_CD8_T_Cells)
   GO:0008219
15. Lymphocyte_Synthesis_Turnover_Bone_Marrow: (nothing) => C_Lymphocytes
   modifier: C_Lymphocytes
   rate = compartment * Function_for_Lymphocyte_Synthesis_Turnover_Bone_Marrow(beta, alphabeta, C_Lymphocytes)
   NCIT:C18081
16. Lymphocyte_Death_Medicine: C_Lymphocytes => (nothing)
   modifier: M_Chemotherapy_Drug
   rate = compartment * Function_for_Lymphocyte_Death_Medicine(K_C, delta_C, M_Chemotherapy_Drug, C_Lymphocytes)
   GO:0008219
17. Medicine_Excretion: M_Chemotherapy_Drug => (nothing)
   rate = compartment * gamma * M_Chemotherapy_Drug
   GO:0007588
18. IL-2_Turnover: I_IL-2 => (nothing)
   rate = compartment * mu_I * I_IL_2
   GO:0030163
19. IL-2_Production_Naive: (nothing) => I_IL-2
   modifier: C_Lymphocytes (raises the rate)
   rate = compartment * Function_for_IL_2_Production_Naive(phi, C_Lymphocytes)
   GO:0006412
20. IL-2_Production_Activated_CD8: (nothing) => I_IL-2
   modifier: L_CD8_T_Cells (raises the rate)
   rate = compartment * Function_for_IL_2_Production_Activated_CD8(omega, L_CD8_T_Cells, I_IL_2, zeta)
   GO:0006412
21. Medicine_Injection: (nothing) => M_Chemotherapy_Drug
   rate = compartment * Constant_flux__irreversible(v_M)
   NCIT:C149592
22. NK_Production_and_Turnover: (nothing) => N_Natural_Killer_Cells
   modifiers: C_Lymphocytes, N_Natural_Killer_Cells
   rate = compartment * Function_for_NK_Production_and_Turnover(f, ef, C_Lymphocytes, N_Natural_Killer_Cells)
   NCIT:C18081, GO:0008219
23. CD8_T_Cell_Stimulation_IL-2: (nothing) => L_CD8_T_Cells
   modifier: I_IL-2 (raises the rate)
   rate = compartment * Function_for_CD8_T_Cell_Stimulation_IL_2(p_I, L_CD8_T_Cells, I_IL_2, g_I)
   GO:0031294
24. IL-2_Injection: (nothing) => I_IL-2
   rate = compartment * Constant_flux__irreversible(v_I)
   NCIT:C149592
25. CD8_T_Cell_Activated_Injection: (nothing) => L_CD8_T_Cells
   rate = compartment * Constant_flux__irreversible(v_L)
   NCIT:C149592

Rules and equations
- D = ModelValue_34_0 * (L_CD8_T_Cells / T_Tumour_Cells)^ModelValue_35_0 / (ModelValue_36_0 + (L_CD8_T_Cells / T_Tumour_Cells)^ModelValue_35_0)

Functions
- Constant_flux__irreversible(v) = v
- Function_for_CD8_T_Cell_Death_Medicine(K_L, delta_L, M, L) = K_L * (1 - exp((-1) * delta_L * M)) * L
- Function_for_Lymphocyte_Synthesis_Turnover_Bone_Marrow(beta, alphabeta, C) = beta * (alphabeta - C)
- Function_for_CD8_T_Cell_Stimulation_IL_2(p_I, L, I, g_I) = p_I * L * I / (g_I + I)
- Function_for_IL_2_Production_Activated_CD8(omega, L, I, zeta) = omega * L * I / (zeta + I)
- Function_for_NK_Production_and_Turnover(f, ef, C, N) = f * (ef * C - N)
- Function_for_CD8_T_Cell_Stimulation_NK(r_1, N, T) = r_1 * N * T
- Function_for_CD8_Breakdown_Stimulation_IL_2(u, L, C, I, kappa) = u * L^2 * C * I / (kappa + I)
- Function_for_NK_Death_Medicine(M, K_N, delta_N, N) = K_N * (1 - exp((-1) * delta_N * M)) * N
- Function_for_Logistic_Tumour_Growth(a, T, b) = a * T * (1 - b * T)
- Function_for_CD8_T_Cell_Turnover(phi, m, L, I) = phi * m * L / (phi + I)
- Function_for_NK_Induced_Tumour_Death(c, N, T) = c * N * T
- Function_for_CD8_T_Cell_Stimulation_Tumour_Debris(j, T, L, k) = j * T * L / (k + T)
- Function_for_NK_Stimulation_IL_2(p_N, N, I, g_N) = p_N * N * I / (g_N + I)
- Function_for_Lymphocyte_Death_Medicine(K_C, delta_C, M, C) = K_C * (1 - exp((-1) * delta_C * M)) * C
- Function_for_IL_2_Production_Naive(phi, C) = phi * C
- Function_for_Chemotherapy_Induced_Tumour_Death(K_T, delta_T, M, T) = K_T * (1 - exp((-1) * delta_T * M)) * T
- Function_for_NK_Death_Tumour_Killing(p, N, T) = p * N * T
- Function_for_CD8_T_Cell_Death_Tumour_Killing(q, L, T) = q * L * T

Parameters
a = 0.431; b = 1.02e-09; c = 2.9077e-13; K_T = 0.9; delta_T = 1.8328; ef = 0.111; f = 0.0125; p = 2.794e-13; p_N = 0.068; g_N = 250360; K_N = 0.0675; delta_N = 1.8328
m = 0.009; theta = 0.0025036; q = 3.422e-10; r_1 = 2.9077e-11; r_2 = 5.8467e-13; p_I = 2.971; g_I = 2503.6; u = 4.417e-14; kappa = 2503.6; j = 0.01245; k = 2.019e+07; K_L = 0.0486
delta_L = 1.8328; alphabeta = 2.25e+09; beta = 0.0063; K_C = 0.034; delta_C = 1.8328; gamma = 0.5199; mu_I = 11.7427; omega = 0.07874; phi = 2.38405e-07; zeta = 2503.6; d = 0; l = 0
s = 0; v_M = 0; v_I = 0; v_L = 0; ModelValue_34_0 (Initial for d) = 0; ModelValue_35_0 (Initial for l) = 0; ModelValue_36_0 (Initial for s) = 0

Initial assignments
- ModelValue_34_0 = d
- ModelValue_35_0 = l
- ModelValue_36_0 = s

This is dePillis2009 - Mathematical model creation for cancer chemo-immunotherapy (BioModels BIOMD0000000779).

Publication: doi:10.1080/17486700802216301
Annotated as: NCIT:C15543, NCIT:C15632

This is an updated version of a previous model that described the dynamics of cancer treatment, with descriptions of tumour cell numbers, specific and non-specific immune cells (NK, CD8+ T cells and other lymphocytes) with inclusion of chemo- and immunotherapy. This model incorporates new data to provide an improved and more comprehensive model, with specific emphasis on better descriptions of IL-2 dynamics.